Pathway figure: Role of the ATM-p53 pathway in IR-induced apoptosis of developing CNS
Paper: DNA damage-induced cell death. Helena Lobo Borges, et al. Cell Res. ;18(1):17-26. PMC2626635, F4

Caption: Role of the ATM-p53 pathway in IR-induced apoptosis of developing CNS. The phosphorylation sites are shown for human p53. (A) Summary of genetic studies that have identified players in IR-induced apoptosis in the developing CNS under variable doses (2, 5, 8, 10 and 14 Gy, see text for details). (B) Radiation dose affects the requirements for Atm and p53 in apoptosis. At 2 Gy, loss of Atm or p53, or serine-18 phosphorylation site in p53 (corresponding to human p53 serine-15 phosphorylation site), is sufficient to inactivate the apoptotic response to IR. While Atm through Chk2 can lead to p53 phosphorylation at Ser-23 (corresponding to human p53 serine-20), mutation at this site does not affect the apoptotic response in the developing retinas. With 2 Gy of IR, p53-heterozygosity is already showing defect in IR-induced apoptosis. Thus, IR-induced activation of ATM kinase and phosphorylation at serine-18 of a full complement of p53 protein from two wild-type alleles is required to induce apoptosis. At 14 Gy, Atm contributes to but is not required for apoptosis, whereas p53 is still required and p53 heterozygosity is sufficient to cause apoptosis. It thus appears that high-dose IR can super-activate p53 through Atm-dependent and independent (X) mechanisms such that half of the amount of p53 is sufficient to cause apoptosis.
